CYCS: pathway-derived functional interactions
Reactome functional interaction network. Organism: Homo sapiens.

- CYCS acts on [activation, same complex, shared input] APAF1, CASP9.
- CYCS acts on [activation] CASPASE-9C.
- CYCS acts on [catalysis] CASP3, CASP7.
- CYCS is acted on by [activation] BAD, BAK1, BAX, BID, CASP10, GSDMD, GSDME, HIGD1C, MAGED1, NGF, NGFR, SORT1.
- CYCS is acted on by [catalysis] CYC1, HCCS, MAPK1, MAPK3, MT-CYB, SIRT5, UQCR10, UQCR11, UQCRB, UQCRC1, UQCRC2, UQCRFS1, UQCRH, UQCRQ.
- CYCS is acted on by [expression control] JUN, NR3C1.
- CYCS is functionally linked, without direction, to [activation, inhibition] BCL2.
- CYCS is functionally linked, without direction, to [catalysis, inhibition] COX4I1, COX4I2, COX5A, COX5B, COX6A1, COX6A2, COX6B1, COX6B2, COX6C, COX7A1, COX7A2, COX7A2L, COX7B, COX7C, COX8A, COX8C, MT-CO1, MT-CO2, MT-CO3, NDUFA4.
- CYCS is functionally linked, without direction, to [same complex, shared input] UACA.
- CYCS is functionally linked, without direction, to [same reaction] BCL2L1.
- CYCS is inhibited by (-) [inhibition, same complex, same reaction, shared input] DIABLO, XIAP.
- CYCS is inhibited by (-) [inhibition, same complex, shared input] APIP, HSPB1.
- CYCS is inhibited by (-) [inhibition, same reaction] BIRC2, BIRC3.
- CYCS is inhibited by (-) [inhibition] AVEN, CARD8, GSN.